Ortholog: DNA excision repair protein ERCC-5
KEGG ortholog K10846
Symbol: ERCC5, XPG, RAD2

Pathways
* Nucleotide excision repair (map03420)

Diseases
* Cockayne syndrome (H00076)
* Disorders of nucleotide excision repair (H00403)
* Xeroderma pigmentosum (H01428)
* Cerebro-oculo-facio-skeletal syndrome (H02570)

Functional classification
* KEGG Orthology (KO) > Brite Hierarchies > Protein families: genetic information processing > DNA repair and recombination proteins
* DNA repair and recombination proteins > Eukaryotic type > SSBR (single strand breaks repair) > NER (nucleotide excision repair) > Other NER factors

Genes in model organisms
* Homo sapiens (human): BIVM-ERCC5, ERCC5
* Mus musculus (house mouse): Ercc5
* Drosophila melanogaster (fruit fly): mus201
* Caenorhabditis elegans (nematode): xpg-1
* Saccharomyces cerevisiae (budding yeast): RAD2
* Arabidopsis thaliana (thale cress): UVH3
* Rattus norvegicus (rat): Ercc5
* Danio rerio (zebrafish): ercc5
* Schizosaccharomyces pombe (fission yeast): rad13
* Oryza sativa japonica (Japanese rice): 4331991

References
* Ito S et al. XPG stabilizes TFIIH, allowing transactivation of nuclear receptors: implications for Cockayne syndrome in XP-G/CS patients. Mol Cell 26:231-43 (2007) doi:10.1016/j.molcel.2007.03.013
* Habraken Y et al. Yeast excision repair gene RAD2 encodes a single-stranded DNA endonuclease. Nature 366:365-8 (1993) PMID:8247134
